# 2-hydroxy-saclofen
Type: synthetic organic

Targets:
1. GABAB1 [Gabbr1] (antagonist; pIC50 4.1; rat; PMID 9069281)
2. GABAB receptor [Gabbr1|Gabbr2|Kctd8|Kctd12|Kctd16] (antagonist; pIC50 4.1; rat; PMID 9069281)